Organism: Homo sapiens
Assembly: Heteropentamer

Components:
- GABRB1 (Gamma-aminobutyric acid receptor subunit beta-1, UniProt P18505), 2 copies
- GABRG2 (Gamma-aminobutyric acid receptor subunit gamma-2, UniProt P18507), 1 copy
- GABRA5 (Gamma-aminobutyric acid receptor subunit alpha-5, UniProt P31644), 2 copies

Ligands: Gamma-aminobutyric acid (CHEBI:16865); Benzodiazepines (CHEBI:22720); ineffective without the presence of GABA.; Allopregnanolone (CHEBI:50169); Oxytocin (CHEBI:7872)
Disease: Implicated in a variety of neurological and neuropsychiatric disorders resulting from the dysregulation of GABAergic synapses, including autism, Down syndrome, schizophrenia, stress and mood disorders. Increased activation of GABA-A alpha-5 receptor subtypes hinders learning and memory.
Rhea reactions: RHEA:29823
Evidence: biological system reconstruction evidence based on paralogy evidence used in manual assertion (ECO:0005546)
References: PMID 18790874, PMID 28232865, PMID 30607899, PMID 37892178

Complex: GABA-A receptor, alpha5-beta1-gamma2 complex
Complex Portal accession: CPX-8724
Also called: Gamma-aminobutyric acid (GABA-A) receptor; GABA-A alpha5-beta1-gamma2 receptor; GABRA5-GABRB1-GABRG2 receptor; GABA-A (a5-b1-g2) receptor

Ligand-gated chloride channel which acts as the main driver of fast inhibitory neurotransmission in the nervous system. GABA (CHEBI:16865), the major inhibitory neurotransmitter in the vertebrate brain, mediates neuronal inhibition by binding to the GABA/benzodiazepine receptor and opening a chloride ion-selective pore. GABA-A receptor assemble in specific combinations of receptor subunits from a pool of nineteen in a cell-type specific manner, giving rise to receptors with distinct distributions and functions in both physiological and disease states. Predominantly expressed in the cerebral cortex, the GABA-A, alpha-5 receptor subtypes constitute less than 5% of the entire receptor population but up to 25% of the receptor subtype are located in the crucial learning and memory-associated area of the brain; the hippocampus. Largely absent at GABAergic synapses, exhibit little synaptic phasic inhibition, but abundant in the dendritic regions of extrasynaptic sites, and mediate tonic inhibition with continuously occurring smaller amplitude. Their many allosteric sites, which bind compounds with anticonvulsant, anti-anxiety, analgesic, sedative and anaesthetic properties make GABA-A receptors attractive drug targets: 1) Positive allosteric modulation of GABA-A alpha-5 receptor subtypes can selectively decrease hippocampal activity and reverse psychosis-like physiological and behavioural changes in rats; may potentially help treat patients with post-traumatic stress disorder (PTSD) and comorbid psychosis; allopregnanolone (CHEBI:50169), a naturally occurring progesterone derivative, is a PAM referred to as brexanolone when used for the medical treatment of moderate to severe postpartum depression. 2) Negative-allosteric modulators for reducing their tonic inhibition have been shown to enhance learning and memory in neurological disorders such as schizophrenia, Down syndrome, and autism with a possible alternative benzodiazepine binding site.

Properties: Most GABAA receptors contain one type of alpha and beta subunit, and a single gamma polypeptide in a ratio of 2:2:1; GABA-A receptor, alpha5-beta1-gamma2 (a5b1g2) assembly is thought to contain 2 x a5, 2 x b1 and 1 x g2 subunits, arranged around a central chloride ion channel in a symmetrical fashion. Neurotransmitter binding site is typically at the extracellular interface between two neighboring subunits, where the principal face (+) is made up of three loops (A, B, and C), and the complementary face (-) of three beta-strands and one loop (D, E, F, or G). Binding sites for GABA and benzodiazepine are thought to be at the b1+/a5- and a5+/g2- at the principal and complementary interfaces, respectively. Receptor components comprise an extracellular domain (ECD) rich in beta-sheets, a transmembrane domain (TMD) consisting of four alpha helices, and two intracellular, unstructured loops; a short M1-2 and a longer M3-4 loop, connecting the alpha-helices. The ECDs harbor the sites for the natural agonist GABA and drugs, such as benzodiazepines, while the TMD hosts the binding site for allosteric modulators such as endogenous neurosteroids.

Gene Ontology: GABA-A receptor activity (GO:0004890); extracellular ligand-gated monoatomic ion channel activity (GO:0005230); chloride channel activity (GO:0005254); gamma-aminobutyric acid signaling pathway (GO:0007214); benzodiazepine receptor activity (GO:0008503); GABA-A receptor complex (GO:1902711)